# Xylulose kinase (xylB, b3564, UniProt P09099); also called Xylulokinase

Organism: Escherichia coli K-12 MG1655
EC: 2.7.1.17, 2.7.1.-
General function: Involved in phosphotransferase activity, alcohol group as acceptor
Specific function: ATP + D-xylulose = ADP + D-xylulose 5- phosphate

## Pathways
Metabolic pathways (eco01100); Pentose and glucuronate interconversions (ec00040)

## Metabolites
1-Deoxy-D-xylulose; 1-Deoxy-D-xylulose 5-phosphate; Adenosine triphosphate; ADP; D-Xylulose; Hydrogen ion; L-Threo-2-pentulose; Xylulose 5-phosphate

## Gene Ontology
Function: catalytic activity; phosphotransferase activity, alcohol group as acceptor; transferase activity; transferase activity, transferring phosphorus-containing groups; xylulokinase activity
Process: alcohol metabolic process; carbohydrate metabolic process; metabolic process; monosaccharide metabolic process; pentose metabolic process; primary metabolic process; small molecule metabolic process; xylulose metabolic process

## References
PMID 9278503, PMID 16738553, PMID 6320721, PMID 8041620